SLC41 family of MgtE-like magnesium transporters
The SLC41 family of MgtE-like magnesium transporters. Jaya Sahni, et al. Mol Aspects Med. ;34(2-3):620-628. PMC3603280, F1

Pictured are various proposed transporters and their predicted transport mechanisms: SLC41A1/A2 (channel transport mechanism based on structural homology with prokaryotic MgtE transporters); Mrs2, a mitochondrial Mg2+ uptake system that transports Mg2+ with ΔΨ (channel transport mechanism based on similarity with yeast Alr family); TRPM7 channel kinase (channel transport mechanism), and MagT1 (thought to be a plasma membrane Mg2+ transporter with an ion channel transport mechanism). Overexpression of either TRPM7 or SLC41A1 in TRPM7-deficient cells allows them to grow and proliferate due to Mg2+ transport via the respective overexpressed transporters, suggesting they may have some overlap in function. TRPM7 has been implicated to regulate lymphocyte growth via rapid onset of PI3K activation and its downstream signaling events. MagT1 has been proposed to regulate the PLCγ1 signaling pathway in T-lymphocytes, based on studies of human patients with mutations in MagT1. Note that Mg2+ transport into both the endoplasmic reticulum and nucleus are very poorly characterized and hence are pictured simply as passive exchange mechanisms. Although the gene for Na+/Mg2+ exchanger (?) has not been cloned, such an exchange mechanism has been proposed to exist and mediate Mg2+ efflux in vertebrate cells.

Candidate Homo sapiens genes, from OCR of the figure and alias matching: MAGT1, SLC41A1, TRPM7, MGA, PLCG1, MRS2, SLC41A2
